NEU1
Organism: Homo sapiens
Identifier: Q99519
Protein name: Sialidase-1

Regulation collected from pathway and interaction resources:
Signalling regulators without a cited paper, each acts on NEU1: TRIM24 [PhosphoPoint]
MYOD1 (Myoblast determination protein 1) induces transcription of NEU1 [ExTRI, GEREDB, TFactS; PMID 14597183, 16216242]
CUX1 (Homeobox protein cut-like 1) induces transcription of NEU1 [Pavlidis2021; PMID 14597183]
CUX1 (Protein CASP) induces transcription of NEU1 [Pavlidis2021; PMID 14597183]
E2F4 (Transcription factor E2F4) regulates transcription of NEU1 [ENCODE-proximal, HTRIdb; PMID 17531812]
MYF5 (Myogenic factor 5) induces transcription of NEU1 [TFactS; PMID 14597183]
SP1 (Transcription factor Sp1) induces transcription of NEU1 [ENCODE-proximal, TFactS; PMID 14597183]
Binding partners, no direction known: CTSA [HPRD, SPIKE; PMID 3102233, 3922758, 9501080, 16189514]; EEF1A1 [HPRD, SPIKE; PMID 16169070]; GLB1 [BioGRID, HINT, HPRD, SPIKE; PMID 3102233, 16314420, 3922758, 16189514]

Intercellular roles and location: ecm, extracellular, intracellular, plasma membrane, plasma membrane transmembrane, transmembrane, transmembrane predicted